Organism: Saccharomyces cerevisiae S288C
EC: 3.4.13.-

## Function
Catalytic component of the GSH degradosomal complex involved in the degradation of glutathione (GSH) and other peptides containing a gamma-glu-X bond. Functions also in a DUG2-DUG3-independent manner as a dipeptidase with high specificity for Cys-Gly and no activity toward tri- or tetrapeptides.

## Reactions catalysed
Cysteinylglycine + Water => Glycine + L-Cysteine

Enzyme or complex: Cys-Gly metallodipeptidase (DUG1, UniProt P43616)